Automatic matches of the figure's words to Homo sapiens gene names (unchecked): VEGFD, VEGFC, VEGFA
Automatic matches of the figure's words to Mus musculus gene names (unchecked): Vegfd, Vegfc, Vegfa

Caption: VEGF-VEGFR signaling in lymphangiogenesis. Of the VEGFR family proteins, VEGFR-2 and VEGFR-3 are strongly expressed in hLECs in vivo and exist as homodimers and heterodimers. VEGF-A activates VEGFR-2, whereas VEGF-C and VEGF-D activate both VEGFR-2 (after proteolytic cleavage) and VEGFR-3. In human lymphatic EC, VEGF-A preferentially induces phosphorylation of PLC-γ. In contrast, VEGF-C and D preferentially activate the Akt pathway. Both growth factors strongly activate the MAPK pathway. These signaling pathways have been shown to lead to effector functions of LECs, namely migration, sprouting, proliferation, enlargement (growth), survival and tube formation in vivo and in vivo. pY, tyrosine phosphorylation
Paper: An overview of lymphatic vessels and their emerging role in cardiovascular disease. Dennis Jones, et al. J Cardiovasc Dis Res. 2011 Jul-Sep;2(3):141-152. PMC3195192, F2
Pathway figure: VEGF-VEGFR signaling in lymphangiogenesis
